Transport (pathway) (part 6 of 10)

ModelSEED model template for microbial. Each reaction is followed by the functional roles that bring it into a model.

H2O [inside] + ATP [inside] + ulongamide F [outside] => ADP [inside] + Phosphate [inside] + H+ [inside] + ulongamide F [inside] (rxn18623; gapfilling)
H2O [inside] + ATP [inside] + Westiellamide [outside] => ADP [inside] + Phosphate [inside] + H+ [inside] + Westiellamide [inside] (rxn18624; gapfilling)
H2O [inside] + ATP [inside] + symplostatin 1 [outside] => ADP [inside] + Phosphate [inside] + H+ [inside] + symplostatin 1 [inside] (rxn18625; gapfilling)
H2O [inside] + ATP [inside] + scyptolin A [outside] => ADP [inside] + Phosphate [inside] + H+ [inside] + scyptolin A [inside] (rxn18626; gapfilling)
H2O [inside] + ATP [inside] + schizopeptin 791 [outside] => ADP [inside] + Phosphate [inside] + H+ [inside] + schizopeptin 791 [inside] (rxn18627; gapfilling)
H2O [inside] + ATP [inside] + Gramicidin A [outside] => ADP [inside] + Phosphate [inside] + H+ [inside] + Gramicidin A [inside] (rxn18628; gapfilling)
H2O [inside] + ATP [inside] + gramicidin B [outside] => ADP [inside] + Phosphate [inside] + H+ [inside] + gramicidin B [inside] (rxn18629; gapfilling)
H2O [inside] + ATP [inside] + gramicidin C [outside] => ADP [inside] + Phosphate [inside] + H+ [inside] + gramicidin C [inside] (rxn18630; gapfilling)
H2O [inside] + ATP [inside] + aeruginosin B [outside] => ADP [inside] + Phosphate [inside] + H+ [inside] + aeruginosin B [inside] (rxn18631; gapfilling)
H2O [inside] + ATP [inside] + gly-pro [outside] => ADP [inside] + Phosphate [inside] + H+ [inside] + gly-pro [inside] (rxn18632; gapfilling)
H2O [inside] + ATP [inside] + Angiotonin [outside] => ADP [inside] + Phosphate [inside] + H+ [inside] + Angiotonin [inside] (rxn18633; gapfilling)
H2O [inside] + ATP [inside] + Angiotensin (1-7) [outside] => ADP [inside] + Phosphate [inside] + H+ [inside] + Angiotensin (1-7) [inside] (rxn18634; gapfilling)
H2O [inside] + ATP [inside] + L-balenine [outside] => ADP [inside] + Phosphate [inside] + H+ [inside] + L-balenine [inside] (rxn18636; gapfilling)
H2O [inside] + ATP [inside] + D-Alanyl-(R)-lactate [outside] => ADP [inside] + Phosphate [inside] + H+ [inside] + D-Alanyl-(R)-lactate [inside] (rxn18637; gapfilling)
H2O [inside] + ATP [inside] + D-Alanyl-D-serine [outside] => ADP [inside] + Phosphate [inside] + H+ [inside] + D-Alanyl-D-serine [inside] (rxn18638; gapfilling)
H2O [inside] + ATP [inside] + Glycyl-leucine [outside] => ADP [inside] + Phosphate [inside] + H+ [inside] + Glycyl-leucine [inside] (rxn18639; gapfilling)
H2O [inside] + ATP [inside] + L-Serylglycine [outside] => ADP [inside] + Phosphate [inside] + H+ [inside] + L-Serylglycine [inside] (rxn18640; gapfilling)
H2O [inside] + ATP [inside] + Angiotensin I [outside] => ADP [inside] + Phosphate [inside] + H+ [inside] + Angiotensin I [inside] (rxn18641; gapfilling)
H2O [inside] + ATP [inside] + Glu-Glu [outside] => ADP [inside] + Phosphate [inside] + H+ [inside] + Glu-Glu [inside] (rxn18642; gapfilling)
H2O [inside] + ATP [inside] + beta-homovaline-beta-homoalanine-beta-homoleucine [outside] => ADP [inside] + Phosphate [inside] + H+ [inside] + beta-homovaline-beta-homoalanine-beta-homoleucine [inside] (rxn18643; gapfilling)
H2O [inside] + ATP [inside] + beta-homoalanine-beta-homoleucine [outside] => ADP [inside] + Phosphate [inside] + H+ [inside] + beta-homoalanine-beta-homoleucine [inside] (rxn18644; gapfilling)
H2O [inside] + ATP [inside] + N-Acetyl-D-glucosaminyl-N-acetylmuramoyl-L-Ala-D-glutamyl-6-carboxy- L-lysyl-D-alanine [outside] => ADP [inside] + Phosphate [inside] + H+ [inside] + N-Acetyl-D-glucosaminyl-N-acetylmuramoyl-L-Ala-D-glutamyl-6-carboxy- L-lysyl-D-alanine [inside] (rxn18645; gapfilling)
H2O [inside] + ATP [inside] + N-Acetyl-D-glucosaminyl-N-acetylmuramoyl-L-Ala-D-glutamyl-6-carboxy- L-lysine [outside] => ADP [inside] + Phosphate [inside] + H+ [inside] + N-Acetyl-D-glucosaminyl-N-acetylmuramoyl-L-Ala-D-glutamyl-6-carboxy- L-lysine [inside] (rxn18646; gapfilling)
H2O [inside] + ATP [inside] + met-ala [outside] => ADP [inside] + Phosphate [inside] + H+ [inside] + met-ala [inside] (rxn18647; gapfilling)
H2O [inside] + ATP [inside] + gly-asn [outside] => ADP [inside] + Phosphate [inside] + H+ [inside] + gly-asn [inside] (rxn18648; gapfilling)
H2O [inside] + ATP [inside] + ala-thr [outside] => ADP [inside] + Phosphate [inside] + H+ [inside] + ala-thr [inside] (rxn18649; gapfilling)
H2O [inside] + ATP [inside] + Thiostrepton [outside] => ADP [inside] + Phosphate [inside] + H+ [inside] + Thiostrepton [inside] (rxn18650; gapfilling)
H2O [inside] + ATP [inside] + Kyotorphin [outside] => ADP [inside] + Phosphate [inside] + H+ [inside] + Kyotorphin [inside] (rxn18651; gapfilling)
H2O [inside] + ATP [inside] + gamma-L-Glutamyl-L-cysteinyl-beta-alanine [outside] => ADP [inside] + Phosphate [inside] + H+ [inside] + gamma-L-Glutamyl-L-cysteinyl-beta-alanine [inside] (rxn18652; gapfilling)
H2O [inside] + ATP [inside] + gly-glu [outside] => ADP [inside] + Phosphate [inside] + H+ [inside] + gly-glu [inside] (rxn18653; gapfilling)
H2O [inside] + ATP [inside] + Anserine [outside] => ADP [inside] + Phosphate [inside] + H+ [inside] + Anserine [inside] (rxn18654; gapfilling)
H2O [inside] + ATP [inside] + L-Ala-gamma-D-Glu-DAP-D-Ala [outside] => ADP [inside] + Phosphate [inside] + H+ [inside] + L-Ala-gamma-D-Glu-DAP-D-Ala [inside] (rxn18655; gapfilling)
H2O [inside] + ATP [inside] + L-alanine-L-glutamate [outside] => ADP [inside] + Phosphate [inside] + H+ [inside] + L-alanine-L-glutamate [inside] (rxn18656; gapfilling)
H2O [inside] + ATP [inside] + L-alanine-D-glutamate [outside] => ADP [inside] + Phosphate [inside] + H+ [inside] + L-alanine-D-glutamate [inside] (rxn18657; gapfilling)
H2O [inside] + ATP [inside] + Glycylglycine [outside] => ADP [inside] + Phosphate [inside] + H+ [inside] + Glycylglycine [inside] (rxn18659; gapfilling)
H2O [inside] + ATP [inside] + L-Ala-D-Glu-meso-A2pm [outside] => ADP [inside] + Phosphate [inside] + H+ [inside] + L-Ala-D-Glu-meso-A2pm [inside] (rxn18660; gapfilling)
H2O [inside] + ATP [inside] + Leucyl-leucine [outside] => ADP [inside] + Phosphate [inside] + H+ [inside] + Leucyl-leucine [inside] (rxn18661; gapfilling)
H2O [inside] + ATP [inside] + Viomycin [outside] => ADP [inside] + Phosphate [inside] + H+ [inside] + Viomycin [inside] (rxn18662; gapfilling)
H2O [inside] + ATP [inside] + Ni2+ [outside] => ADP [inside] + Phosphate [inside] + H+ [inside] + Ni2+ [inside] (rxn18663; gapfilling)
H2O [inside] + ATP [inside] + Polyamines [outside] <=> ADP [inside] + Phosphate [inside] + H+ [inside] + Polyamines [inside] (rxn18664; gapfilling)
H2O [inside] + ATP [inside] + N1,N12-Diacetylspermine [outside] => ADP [inside] + Phosphate [inside] + H+ [inside] + N1,N12-Diacetylspermine [inside] (rxn18665; gapfilling)
H2O [inside] + ATP [inside] + Thermospermine [outside] => ADP [inside] + Phosphate [inside] + H+ [inside] + Thermospermine [inside] (rxn18666; gapfilling)
H2O [inside] + ATP [inside] + N1-aminopropylagmatine [outside] => ADP [inside] + Phosphate [inside] + H+ [inside] + N1-aminopropylagmatine [inside] (rxn18667; gapfilling)
H2O [inside] + ATP [inside] + N-(3-aminopropyl)-N'-(3-((3-aminopropyl)amino)propyl)-1,3-propanediamine [outside] => ADP [inside] + Phosphate [inside] + H+ [inside] + N-(3-aminopropyl)-N'-(3-((3-aminopropyl)amino)propyl)-1,3-propanediamine [inside] (rxn18668; gapfilling)
H2O [inside] + ATP [inside] + Quaternary-Amines [outside] <=> ADP [inside] + Phosphate [inside] + H+ [inside] + Quaternary-Amines [inside] (rxn18669; gapfilling)
H2O [inside] + ATP [inside] + Vitamins-B12 [outside] <=> ADP [inside] + Phosphate [inside] + H+ [inside] + Vitamins-B12 [inside] (rxn18670; gapfilling)
H2O [inside] + ATP [inside] + 5-methoxybenzimidazolylcobamide [outside] => ADP [inside] + Phosphate [inside] + H+ [inside] + 5-methoxybenzimidazolylcobamide [inside] (rxn18672; gapfilling)
H2O [inside] + ATP [inside] + Dicopac [outside] => ADP [inside] + Phosphate [inside] + H+ [inside] + Dicopac [inside] (rxn18674; gapfilling)
H2O [inside] + ATP [inside] + Methylcobalamin [outside] => ADP [inside] + Phosphate [inside] + H+ [inside] + Methylcobalamin [inside] (rxn18675; gapfilling)
H2O [inside] + ATP [inside] + hydroxycobalamin [outside] => ADP [inside] + Phosphate [inside] + H+ [inside] + hydroxycobalamin [inside] (rxn18676; gapfilling)
H2O [inside] + ATP [inside] + Fe-siderophores [outside] <=> ADP [inside] + Phosphate [inside] + H+ [inside] + Fe-siderophores [inside] (rxn18677; gapfilling)
H2O [inside] + ATP [inside] + Guanine [outside] => ADP [inside] + Phosphate [inside] + H+ [inside] + Guanine [inside] (rxn18678; gapfilling)
H2O [inside] + ATP [inside] + CAPSULAR-POLYSACCHARIDES [inside] <=> ADP [inside] + Phosphate [inside] + H+ [inside] + CAPSULAR-POLYSACCHARIDES [outside] (rxn18679; gapfilling)
H2O [inside] + ATP [inside] + Lipopolysaccharides [inside] => ADP [inside] + Phosphate [inside] + H+ [inside] + Lipopolysaccharides [outside] (rxn18680; gapfilling)
H2O [inside] + ATP [inside] + KDO-lipid A [inside] => ADP [inside] + Phosphate [inside] + H+ [inside] + KDO-lipid A [outside] (rxn18681; gapfilling)
H2O [inside] + ATP [inside] + Glcp-alpha-octyl [inside] => ADP [inside] + Phosphate [inside] + H+ [inside] + Glcp-alpha-octyl [outside] (rxn18682; gapfilling)
H2O [inside] + ATP [inside] + Galf-beta-1,6-Glcp-alpha-octyl [inside] => ADP [inside] + Phosphate [inside] + H+ [inside] + Galf-beta-1,6-Glcp-alpha-octyl [outside] (rxn18683; gapfilling)
H2O [inside] + ATP [inside] + Manp-alpha-octyl [inside] => ADP [inside] + Phosphate [inside] + H+ [inside] + Manp-alpha-octyl [outside] (rxn18684; gapfilling)
H2O [inside] + ATP [inside] + Galp-alpha-octyl [inside] => ADP [inside] + Phosphate [inside] + H+ [inside] + Galp-alpha-octyl [outside] (rxn18685; gapfilling)
H2O [inside] + ATP [inside] + GlcNAcp-alpha-octyl [inside] => ADP [inside] + Phosphate [inside] + H+ [inside] + GlcNAcp-alpha-octyl [outside] (rxn18686; gapfilling)
H2O [inside] + ATP [inside] + Diphosphoryl hexaacyl lipid A [inside] => ADP [inside] + Phosphate [inside] + H+ [inside] + Diphosphoryl hexaacyl lipid A [outside] (rxn18687; gapfilling)
H2O [inside] + ATP [inside] + Teichoic-Acid [inside] <=> ADP [inside] + Phosphate [inside] + H+ [inside] + Teichoic-Acid [outside] (rxn18688; gapfilling)
H2O [inside] + ATP [inside] + prenyl-P-P-GlcNAc-ManNAc-P-Gro [inside] => ADP [inside] + Phosphate [inside] + H+ [inside] + prenyl-P-P-GlcNAc-ManNAc-P-Gro [outside] (rxn18689; gapfilling)
H2O [inside] + ATP [inside] + Beta-D-Glucans [inside] <=> ADP [inside] + Phosphate [inside] + H+ [inside] + Beta-D-Glucans [outside] (rxn18690; gapfilling)
H2O [inside] + ATP [inside] + beta-Cellobiose [inside] => ADP [inside] + Phosphate [inside] + H+ [inside] + beta-Cellobiose [outside] (rxn18691; gapfilling)
H2O [inside] + ATP [inside] + Cellotriose [inside] => ADP [inside] + Phosphate [inside] + H+ [inside] + Cellotriose [outside] (rxn18692; gapfilling)
H2O [inside] + ATP [inside] + Cellopentaose [inside] => ADP [inside] + Phosphate [inside] + H+ [inside] + Cellopentaose [outside] (rxn18694; gapfilling)
H2O [inside] + ATP [inside] + Cellohexaose [inside] => ADP [inside] + Phosphate [inside] + H+ [inside] + Cellohexaose [outside] (rxn18695; gapfilling)
H2O [inside] + ATP [inside] + Peptides [inside] <=> ADP [inside] + Phosphate [inside] + H+ [inside] + Peptides [outside] (rxn18696; gapfilling)
H2O [inside] + ATP [inside] + Xenobiotic [inside] <=> ADP [inside] + Phosphate [inside] + H+ [inside] + Xenobiotic [outside] (rxn18697; gapfilling)
H2O [inside] + ATP [inside] + 6-Aminopenicillanate [inside] => ADP [inside] + Phosphate [inside] + H+ [inside] + 6-Aminopenicillanate [outside] (rxn18698; gapfilling)
H2O [inside] + ATP [inside] + Cephalosporin C [inside] => ADP [inside] + Phosphate [inside] + H+ [inside] + Cephalosporin C [outside] (rxn18699; gapfilling)
H2O [inside] + ATP [inside] + terpentecin [inside] => ADP [inside] + Phosphate [inside] + H+ [inside] + terpentecin [outside] (rxn18700; gapfilling)
H2O [inside] + ATP [inside] + Rifamycin [inside] => ADP [inside] + Phosphate [inside] + H+ [inside] + Rifamycin [outside] (rxn18701; gapfilling)
H2O [inside] + ATP [inside] + Gramicidin S [inside] => ADP [inside] + Phosphate [inside] + H+ [inside] + Gramicidin S [outside] (rxn18702; gapfilling)
H2O [inside] + ATP [inside] + destruxin B [inside] => ADP [inside] + Phosphate [inside] + H+ [inside] + destruxin B [outside] (rxn18703; gapfilling)
H2O [inside] + ATP [inside] + Concanamycin A [inside] => ADP [inside] + Phosphate [inside] + H+ [inside] + Concanamycin A [outside] (rxn18704; gapfilling)
H2O [inside] + ATP [inside] + bafilomycin A1 [inside] => ADP [inside] + Phosphate [inside] + H+ [inside] + bafilomycin A1 [outside] (rxn18705; gapfilling)
H2O [inside] + ATP [inside] + Vancomycin [inside] => ADP [inside] + Phosphate [inside] + H+ [inside] + Vancomycin [outside] (rxn18706; gapfilling)
H2O [inside] + ATP [inside] + Teicoplanin [inside] => ADP [inside] + Phosphate [inside] + H+ [inside] + Teicoplanin [outside] (rxn18707; gapfilling)
H2O [inside] + ATP [inside] + Ceftriaxone [inside] => ADP [inside] + Phosphate [inside] + H+ [inside] + Ceftriaxone [outside] (rxn18708; gapfilling)
H2O [inside] + ATP [inside] + nisin [inside] => ADP [inside] + Phosphate [inside] + H+ [inside] + nisin [outside] (rxn18709; gapfilling)
H2O [inside] + ATP [inside] + enterocin [inside] => ADP [inside] + Phosphate [inside] + H+ [inside] + enterocin [outside] (rxn18710; gapfilling)
H2O [inside] + ATP [inside] + streptothricin F acid [inside] => ADP [inside] + Phosphate [inside] + H+ [inside] + streptothricin F acid [outside] (rxn18711; gapfilling)
H2O [inside] + ATP [inside] + streptothricin D [inside] => ADP [inside] + Phosphate [inside] + H+ [inside] + streptothricin D [outside] (rxn18712; gapfilling)
H2O [inside] + ATP [inside] + streptothricin D acid [inside] => ADP [inside] + Phosphate [inside] + H+ [inside] + streptothricin D acid [outside] (rxn18713; gapfilling)
H2O [inside] + ATP [inside] + Ciprofloxacin [inside] => ADP [inside] + Phosphate [inside] + H+ [inside] + Ciprofloxacin [outside] (rxn18714; gapfilling)
H2O [inside] + ATP [inside] + Jadomycin B [inside] => ADP [inside] + Phosphate [inside] + H+ [inside] + Jadomycin B [outside] (rxn18715; gapfilling)
H2O [inside] + ATP [inside] + Jadomycin A [inside] => ADP [inside] + Phosphate [inside] + H+ [inside] + Jadomycin A [outside] (rxn18716; gapfilling)
H2O [inside] + ATP [inside] + gaudimycin A [inside] => ADP [inside] + Phosphate [inside] + H+ [inside] + gaudimycin A [outside] (rxn18717; gapfilling)
H2O [inside] + ATP [inside] + gaudimycin B [inside] => ADP [inside] + Phosphate [inside] + H+ [inside] + gaudimycin B [outside] (rxn18718; gapfilling)
H2O [inside] + ATP [inside] + oviedomycin [inside] => ADP [inside] + Phosphate [inside] + H+ [inside] + oviedomycin [outside] (rxn18719; gapfilling)
H2O [inside] + ATP [inside] + Kinamycin D [inside] => ADP [inside] + Phosphate [inside] + H+ [inside] + Kinamycin D [outside] (rxn18720; gapfilling)
H2O [inside] + ATP [inside] + PD116740 [inside] => ADP [inside] + Phosphate [inside] + H+ [inside] + PD116740 [outside] (rxn18721; gapfilling)
H2O [inside] + ATP [inside] + UWM6 [inside] => ADP [inside] + Phosphate [inside] + H+ [inside] + UWM6 [outside] (rxn18722; gapfilling)
H2O [inside] + ATP [inside] + 2,3-Dehydro-UWM6 [inside] => ADP [inside] + Phosphate [inside] + H+ [inside] + 2,3-Dehydro-UWM6 [outside] (rxn18723; gapfilling)
H2O [inside] + ATP [inside] + 8-methyltetraphene-1,5,6,11,12-pentol [inside] => ADP [inside] + Phosphate [inside] + H+ [inside] + 8-methyltetraphene-1,5,6,11,12-pentol [outside] (rxn18724; gapfilling)
H2O [inside] + ATP [inside] + Dehydrorabelomycin [inside] => ADP [inside] + Phosphate [inside] + H+ [inside] + Dehydrorabelomycin [outside] (rxn18725; gapfilling)
H2O [inside] + ATP [inside] + Rabelomycin [inside] => ADP [inside] + Phosphate [inside] + H+ [inside] + Rabelomycin [outside] (rxn18726; gapfilling)
H2O [inside] + ATP [inside] + (3R,12betaS)-3,7,8-trihydroxy-3-methyl-4,12beta-dihydro-2H-tetraphene-1,6-dione [inside] => ADP [inside] + Phosphate [inside] + H+ [inside] + (3R,12betaS)-3,7,8-trihydroxy-3-methyl-4,12beta-dihydro-2H-tetraphene-1,6-dione [outside] (rxn18727; gapfilling)
H2O [inside] + ATP [inside] + 3-(2-formyl-6-hydroxy-4-methylphenyl)-8-hydroxy-1,4-dioxonaphthalene-2-carboxylate [inside] => ADP [inside] + Phosphate [inside] + H+ [inside] + 3-(2-formyl-6-hydroxy-4-methylphenyl)-8-hydroxy-1,4-dioxonaphthalene-2-carboxylate [outside] (rxn18728; gapfilling)
H2O [inside] + ATP [inside] + Aclacinomycin A [inside] => ADP [inside] + Phosphate [inside] + H+ [inside] + Aclacinomycin A [outside] (rxn18729; gapfilling)
H2O [inside] + ATP [inside] + Megalomicin A [inside] => ADP [inside] + Phosphate [inside] + H+ [inside] + Megalomicin A [outside] (rxn18732; gapfilling)
H2O [inside] + ATP [inside] + megalomicin C [inside] => ADP [inside] + Phosphate [inside] + H+ [inside] + megalomicin C [outside] (rxn18733; gapfilling)
H2O [inside] + ATP [inside] + (1R)-1,2,10,10a-tetrahydrophenazine-1-carboxylate [inside] => ADP [inside] + Phosphate [inside] + H+ [inside] + (1R)-1,2,10,10a-tetrahydrophenazine-1-carboxylate [outside] (rxn18734; gapfilling)
H2O [inside] + ATP [inside] + (1R,6R)-1,2,5,5a,6,7-hexahydrophenazine-1,6-dicarboxylate [inside] => ADP [inside] + Phosphate [inside] + H+ [inside] + (1R,6R)-1,2,5,5a,6,7-hexahydrophenazine-1,6-dicarboxylate [outside] (rxn18735; gapfilling)
H2O [inside] + ATP [inside] + 7-deazaadenosine-7-carboxamide [inside] => ADP [inside] + Phosphate [inside] + H+ [inside] + 7-deazaadenosine-7-carboxamide [outside] (rxn18736; gapfilling)
H2O [inside] + ATP [inside] + 7-deazaadenosine [inside] => ADP [inside] + Phosphate [inside] + H+ [inside] + 7-deazaadenosine [outside] (rxn18737; gapfilling)
H2O [inside] + ATP [inside] + cadeguomycin [inside] => ADP [inside] + Phosphate [inside] + H+ [inside] + cadeguomycin [outside] (rxn18738; gapfilling)
H2O [inside] + ATP [inside] + ahygroscopin-B [inside] => ADP [inside] + Phosphate [inside] + H+ [inside] + ahygroscopin-B [outside] (rxn18739; gapfilling)
H2O [inside] + ATP [inside] + FR-008-III [inside] => ADP [inside] + Phosphate [inside] + H+ [inside] + FR-008-III [outside] (rxn18740; gapfilling)
H2O [inside] + ATP [inside] + Bleomycin A2 [inside] => ADP [inside] + Phosphate [inside] + H+ [inside] + Bleomycin A2 [outside] (rxn18741; gapfilling)
H2O [inside] + ATP [inside] + Bleomycin B2 [inside] => ADP [inside] + Phosphate [inside] + H+ [inside] + Bleomycin B2 [outside] (rxn18742; gapfilling)
H2O [inside] + ATP [inside] + Aureothin [inside] => ADP [inside] + Phosphate [inside] + H+ [inside] + Aureothin [outside] (rxn18743; gapfilling)
H2O [inside] + ATP [inside] + avilamycin A [inside] => ADP [inside] + Phosphate [inside] + H+ [inside] + avilamycin A [outside] (rxn18744; gapfilling)
H2O [inside] + ATP [inside] + colistin B [inside] => ADP [inside] + Phosphate [inside] + H+ [inside] + colistin B [outside] (rxn18745; gapfilling)
H2O [inside] + ATP [inside] + Thiostrepton [inside] => ADP [inside] + Phosphate [inside] + H+ [inside] + Thiostrepton [outside] (rxn18746; gapfilling)
H2O [inside] + ATP [inside] + PA 132 [inside] => ADP [inside] + Phosphate [inside] + H+ [inside] + PA 132 [outside] (rxn18747; gapfilling)
H2O [inside] + ATP [inside] + pentalenolactone D [inside] => ADP [inside] + Phosphate [inside] + H+ [inside] + pentalenolactone D [outside] (rxn18748; gapfilling)
H2O [inside] + ATP [inside] + pentalenolactone F [inside] => ADP [inside] + Phosphate [inside] + H+ [inside] + pentalenolactone F [outside] (rxn18749; gapfilling)
H2O [inside] + ATP [inside] + neopentalenolactone D [inside] => ADP [inside] + Phosphate [inside] + H+ [inside] + neopentalenolactone D [outside] (rxn18750; gapfilling)
H2O [inside] + ATP [inside] + neopentalenolactone F [inside] => ADP [inside] + Phosphate [inside] + H+ [inside] + neopentalenolactone F [outside] (rxn18751; gapfilling)
H2O [inside] + ATP [inside] + pentalenolactone E [inside] => ADP [inside] + Phosphate [inside] + H+ [inside] + pentalenolactone E [outside] (rxn18752; gapfilling)
H2O [inside] + ATP [inside] + neopentalenolactone E [inside] => ADP [inside] + Phosphate [inside] + H+ [inside] + neopentalenolactone E [outside] (rxn18753; gapfilling)
H2O [inside] + ATP [inside] + neopentalenolactone [inside] => ADP [inside] + Phosphate [inside] + H+ [inside] + neopentalenolactone [outside] (rxn18754; gapfilling)
H2O [inside] + ATP [inside] + Abomacetin [inside] => ADP [inside] + Phosphate [inside] + H+ [inside] + Abomacetin [outside] (rxn18755; gapfilling)
H2O [inside] + ATP [inside] + Erythromycin B [inside] => ADP [inside] + Phosphate [inside] + H+ [inside] + Erythromycin B [outside] (rxn18756; gapfilling)
H2O [inside] + ATP [inside] + Erythromycin D [inside] => ADP [inside] + Phosphate [inside] + H+ [inside] + Erythromycin D [outside] (rxn18757; gapfilling)
H2O [inside] + ATP [inside] + Erythromycin E [inside] => ADP [inside] + Phosphate [inside] + H+ [inside] + Erythromycin E [outside] (rxn18758; gapfilling)
H2O [inside] + ATP [inside] + Azithromycin [inside] => ADP [inside] + Phosphate [inside] + H+ [inside] + Azithromycin [outside] (rxn18759; gapfilling)
H2O [inside] + ATP [inside] + Clarithromycin [inside] => ADP [inside] + Phosphate [inside] + H+ [inside] + Clarithromycin [outside] (rxn18760; gapfilling)
H2O [inside] + ATP [inside] + Roxithromycin [inside] => ADP [inside] + Phosphate [inside] + H+ [inside] + Roxithromycin [outside] (rxn18761; gapfilling)
H2O [inside] + ATP [inside] + Mycinamicin III [inside] => ADP [inside] + Phosphate [inside] + H+ [inside] + Mycinamicin III [outside] (rxn18762; gapfilling)
H2O [inside] + ATP [inside] + Mycinamicin IV [inside] => ADP [inside] + Phosphate [inside] + H+ [inside] + Mycinamicin IV [outside] (rxn18763; gapfilling)
H2O [inside] + ATP [inside] + Mycinamicin II [inside] => ADP [inside] + Phosphate [inside] + H+ [inside] + Mycinamicin II [outside] (rxn18764; gapfilling)
H2O [inside] + ATP [inside] + Mycinamicin VI [inside] => ADP [inside] + Phosphate [inside] + H+ [inside] + Mycinamicin VI [outside] (rxn18765; gapfilling)
H2O [inside] + ATP [inside] + Mycinamicin V [inside] => ADP [inside] + Phosphate [inside] + H+ [inside] + Mycinamicin V [outside] (rxn18766; gapfilling)
H2O [inside] + ATP [inside] + L-Oleandrosyl-oleandolide [inside] => ADP [inside] + Phosphate [inside] + H+ [inside] + L-Oleandrosyl-oleandolide [outside] (rxn18767; gapfilling)
H2O [inside] + ATP [inside] + L-Olivosyl-oleandolide [inside] => ADP [inside] + Phosphate [inside] + H+ [inside] + L-Olivosyl-oleandolide [outside] (rxn18768; gapfilling)
H2O [inside] + ATP [inside] + Oleandolide [inside] => ADP [inside] + Phosphate [inside] + H+ [inside] + Oleandolide [outside] (rxn18769; gapfilling)
H2O [inside] + ATP [inside] + YC-17 [inside] => ADP [inside] + Phosphate [inside] + H+ [inside] + YC-17 [outside] (rxn18770; gapfilling)
H2O [inside] + ATP [inside] + 10-Deoxymethynolide [inside] => ADP [inside] + Phosphate [inside] + H+ [inside] + 10-Deoxymethynolide [outside] (rxn18771; gapfilling)
H2O [inside] + ATP [inside] + Methymycin [inside] => ADP [inside] + Phosphate [inside] + H+ [inside] + Methymycin [outside] (rxn18772; gapfilling)
H2O [inside] + ATP [inside] + Neomethymycin [inside] => ADP [inside] + Phosphate [inside] + H+ [inside] + Neomethymycin [outside] (rxn18773; gapfilling)
H2O [inside] + ATP [inside] + Narbomycin [inside] => ADP [inside] + Phosphate [inside] + H+ [inside] + Narbomycin [outside] (rxn18774; gapfilling)
H2O [inside] + ATP [inside] + Pikromycin [inside] => ADP [inside] + Phosphate [inside] + H+ [inside] + Pikromycin [outside] (rxn18775; gapfilling)
H2O [inside] + ATP [inside] + 3-O-Mycarosylerythronolide B [inside] => ADP [inside] + Phosphate [inside] + H+ [inside] + 3-O-Mycarosylerythronolide B [outside] (rxn18776; gapfilling)
H2O [inside] + ATP [inside] + Clindamycin [inside] => ADP [inside] + Phosphate [inside] + H+ [inside] + Clindamycin [outside] (rxn18777; gapfilling)
H2O [inside] + ATP [inside] + lincomycin A [inside] => ADP [inside] + Phosphate [inside] + H+ [inside] + lincomycin A [outside] (rxn18778; gapfilling)
H2O [inside] + ATP [inside] + N-demethyllincomycin [inside] => ADP [inside] + Phosphate [inside] + H+ [inside] + N-demethyllincomycin [outside] (rxn18779; gapfilling)
H2O [inside] + ATP [inside] + lincomycin B [inside] => ADP [inside] + Phosphate [inside] + H+ [inside] + lincomycin B [outside] (rxn18780; gapfilling)
H2O [inside] + ATP [inside] + 8,8a-Deoxyoleandolide [inside] => ADP [inside] + Phosphate [inside] + H+ [inside] + 8,8a-Deoxyoleandolide [outside] (rxn18781; gapfilling)
H2O [inside] + ATP [inside] + glucosyl-oleandomycin [inside] => ADP [inside] + Phosphate [inside] + H+ [inside] + glucosyl-oleandomycin [outside] (rxn18782; gapfilling)
H2O [inside] + ATP [inside] + carbomycin [inside] => ADP [inside] + Phosphate [inside] + H+ [inside] + carbomycin [outside] (rxn18783; gapfilling)
H2O [inside] + ATP [inside] + Erythromycin C [inside] => ADP [inside] + Phosphate [inside] + H+ [inside] + Erythromycin C [outside] (rxn18784; gapfilling)
H2O [inside] + ATP [inside] + Plicamycin [inside] => ADP [inside] + Phosphate [inside] + H+ [inside] + Plicamycin [outside] (rxn18785; gapfilling)
H2O [inside] + ATP [inside] + Daunomycin [inside] => ADP [inside] + Phosphate [inside] + H+ [inside] + Daunomycin [outside] (rxn18786; gapfilling)
H2O [inside] + ATP [inside] + Adriamycin [inside] => ADP [inside] + Phosphate [inside] + H+ [inside] + Adriamycin [outside] (rxn18789; gapfilling)
H2O [inside] + ATP [inside] + Spiramycin [inside] => ADP [inside] + Phosphate [inside] + H+ [inside] + Spiramycin [outside] (rxn18790; gapfilling)
H2O [inside] + ATP [inside] + Neamine [inside] => ADP [inside] + Phosphate [inside] + H+ [inside] + Neamine [outside] (rxn18791; gapfilling)
H2O [inside] + ATP [inside] + Butirosin A [inside] => ADP [inside] + Phosphate [inside] + H+ [inside] + Butirosin A [outside] (rxn18794; gapfilling)
H2O [inside] + ATP [inside] + Neomycin C [inside] => ADP [inside] + Phosphate [inside] + H+ [inside] + Neomycin C [outside] (rxn18795; gapfilling)
H2O [inside] + ATP [inside] + Neomycin B [inside] => ADP [inside] + Phosphate [inside] + H+ [inside] + Neomycin B [outside] (rxn18796; gapfilling)
H2O [inside] + ATP [inside] + Vistamycin [inside] => ADP [inside] + Phosphate [inside] + H+ [inside] + Vistamycin [outside] (rxn18797; gapfilling)
H2O [inside] + ATP [inside] + 6-O-Glc-paromamine [inside] => ADP [inside] + Phosphate [inside] + H+ [inside] + 6-O-Glc-paromamine [outside] (rxn18798; gapfilling)
H2O [inside] + ATP [inside] + Tobramycin [inside] => ADP [inside] + Phosphate [inside] + H+ [inside] + Tobramycin [outside] (rxn18799; gapfilling)
H2O [inside] + ATP [inside] + Apramycin [inside] => ADP [inside] + Phosphate [inside] + H+ [inside] + Apramycin [outside] (rxn18800; gapfilling)
H2O [inside] + ATP [inside] + Nebramycin factor 5' [inside] => ADP [inside] + Phosphate [inside] + H+ [inside] + Nebramycin factor 5' [outside] (rxn18801; gapfilling)
H2O [inside] + ATP [inside] + Nebramycin factor 4 [inside] => ADP [inside] + Phosphate [inside] + H+ [inside] + Nebramycin factor 4 [outside] (rxn18802; gapfilling)
H2O [inside] + ATP [inside] + dibekacin [inside] => ADP [inside] + Phosphate [inside] + H+ [inside] + dibekacin [outside] (rxn18804; gapfilling)
H2O [inside] + ATP [inside] + arbekacin [inside] => ADP [inside] + Phosphate [inside] + H+ [inside] + arbekacin [outside] (rxn18805; gapfilling)
H2O [inside] + ATP [inside] + 6'''-Deamino-6'''-hydroxyneomycin C [inside] => ADP [inside] + Phosphate [inside] + H+ [inside] + 6'''-Deamino-6'''-hydroxyneomycin C [outside] (rxn18806; gapfilling)
H2O [inside] + ATP [inside] + 6'''-Deamino-6'''-dehydro-6'''-oxoneomycin C [inside] => ADP [inside] + Phosphate [inside] + H+ [inside] + 6'''-Deamino-6'''-dehydro-6'''-oxoneomycin C [outside] (rxn18807; gapfilling)
H2O [inside] + ATP [inside] + 2'''-N-Acetyl-6'''-deamino-6'''-hydroxyneomycin C [inside] => ADP [inside] + Phosphate [inside] + H+ [inside] + 2'''-N-Acetyl-6'''-deamino-6'''-hydroxyneomycin C [outside] (rxn18808; gapfilling)
H2O [inside] + ATP [inside] + Lividomycin A [inside] => ADP [inside] + Phosphate [inside] + H+ [inside] + Lividomycin A [outside] (rxn18809; gapfilling)
H2O [inside] + ATP [inside] + Lividomycin B [inside] => ADP [inside] + Phosphate [inside] + H+ [inside] + Lividomycin B [outside] (rxn18810; gapfilling)
H2O [inside] + ATP [inside] + Neomycin F [inside] => ADP [inside] + Phosphate [inside] + H+ [inside] + Neomycin F [outside] (rxn18811; gapfilling)
H2O [inside] + ATP [inside] + 5''-Phosphoribostamycin [inside] => ADP [inside] + Phosphate [inside] + H+ [inside] + 5''-Phosphoribostamycin [outside] (rxn18812; gapfilling)
H2O [inside] + ATP [inside] + Ribosylparomamine [inside] => ADP [inside] + Phosphate [inside] + H+ [inside] + Ribosylparomamine [outside] (rxn18813; gapfilling)
H2O [inside] + ATP [inside] + 2'''-acetyl-6'''-hydroxyparomomycin [inside] => ADP [inside] + Phosphate [inside] + H+ [inside] + 2'''-acetyl-6'''-hydroxyparomomycin [outside] (rxn18814; gapfilling)
H2O [inside] + ATP [inside] + 6'''-hydroxyparomomycin [inside] => ADP [inside] + Phosphate [inside] + H+ [inside] + 6'''-hydroxyparomomycin [outside] (rxn18815; gapfilling)
H2O [inside] + ATP [inside] + 6'''-oxoparomomycin [inside] => ADP [inside] + Phosphate [inside] + H+ [inside] + 6'''-oxoparomomycin [outside] (rxn18816; gapfilling)
H2O [inside] + ATP [inside] + 5''-phosphoribosylparomamine [inside] => ADP [inside] + Phosphate [inside] + H+ [inside] + 5''-phosphoribosylparomamine [outside] (rxn18817; gapfilling)
H2O [inside] + ATP [inside] + gamma-L-Glutamyl-butirosin B [inside] => ADP [inside] + Phosphate [inside] + H+ [inside] + gamma-L-Glutamyl-butirosin B [outside] (rxn18818; gapfilling)
H2O [inside] + ATP [inside] + Butirosin B [inside] => ADP [inside] + Phosphate [inside] + H+ [inside] + Butirosin B [outside] (rxn18819; gapfilling)
H2O [inside] + ATP [inside] + Xylostasin [inside] => ADP [inside] + Phosphate [inside] + H+ [inside] + Xylostasin [outside] (rxn18820; gapfilling)
H2O [inside] + ATP [inside] + Amikacin [inside] => ADP [inside] + Phosphate [inside] + H+ [inside] + Amikacin [outside] (rxn18821; gapfilling)
H2O [inside] + ATP [inside] + Gentamicin A [inside] => ADP [inside] + Phosphate [inside] + H+ [inside] + Gentamicin A [outside] (rxn18822; gapfilling)
H2O [inside] + ATP [inside] + Gentamicin A2 [inside] => ADP [inside] + Phosphate [inside] + H+ [inside] + Gentamicin A2 [outside] (rxn18823; gapfilling)
H2O [inside] + ATP [inside] + gentamicin A2e [inside] => ADP [inside] + Phosphate [inside] + H+ [inside] + gentamicin A2e [outside] (rxn18824; gapfilling)
H2O [inside] + ATP [inside] + G418 [inside] => ADP [inside] + Phosphate [inside] + H+ [inside] + G418 [outside] (rxn18825; gapfilling)
H2O [inside] + ATP [inside] + JI-20B [inside] => ADP [inside] + Phosphate [inside] + H+ [inside] + JI-20B [outside] (rxn18826; gapfilling)
H2O [inside] + ATP [inside] + Gentamicin C2 [inside] => ADP [inside] + Phosphate [inside] + H+ [inside] + Gentamicin C2 [outside] (rxn18827; gapfilling)
H2O [inside] + ATP [inside] + gentamicin C2a [inside] => ADP [inside] + Phosphate [inside] + H+ [inside] + gentamicin C2a [outside] (rxn18828; gapfilling)
H2O [inside] + ATP [inside] + Gentamicin C1 [inside] => ADP [inside] + Phosphate [inside] + H+ [inside] + Gentamicin C1 [outside] (rxn18829; gapfilling)
H2O [inside] + ATP [inside] + Gentamicin X2 [inside] => ADP [inside] + Phosphate [inside] + H+ [inside] + Gentamicin X2 [outside] (rxn18830; gapfilling)
H2O [inside] + ATP [inside] + JI-20A [inside] => ADP [inside] + Phosphate [inside] + H+ [inside] + JI-20A [outside] (rxn18831; gapfilling)
H2O [inside] + ATP [inside] + Gentamicin C1a [inside] => ADP [inside] + Phosphate [inside] + H+ [inside] + Gentamicin C1a [outside] (rxn18832; gapfilling)
H2O [inside] + ATP [inside] + gentamicin B [inside] => ADP [inside] + Phosphate [inside] + H+ [inside] + gentamicin B [outside] (rxn18833; gapfilling)
H2O [inside] + ATP [inside] + gentamicin B1 [inside] => ADP [inside] + Phosphate [inside] + H+ [inside] + gentamicin B1 [outside] (rxn18834; gapfilling)
H2O [inside] + ATP [inside] + Fortimicin KL1 [inside] => ADP [inside] + Phosphate [inside] + H+ [inside] + Fortimicin KL1 [outside] (rxn18835; gapfilling)
H2O [inside] + ATP [inside] + Toyomycin [inside] => ADP [inside] + Phosphate [inside] + H+ [inside] + Toyomycin [outside] (rxn18844; gapfilling)
H2O [inside] + ATP [inside] + olivomycin A [inside] => ADP [inside] + Phosphate [inside] + H+ [inside] + olivomycin A [outside] (rxn18845; gapfilling)